MNXR206383: reaction in the MetaNetX namespace

Reaction: 2 H(+) + dodecanoate + 2-dodecanoyl-sn-glycero-3-phosphate = 1,2-didodecanoyl-sn-glycerol 3-phosphate + H2O
Mass and charge balanced.
Compounds:
- H(+) (MNXM1; mnx:PROTON), H, charge 1, SMILES [H+]
- dodecanoate (MNXM402; chebi:18262), C12H23O2, charge -1, SMILES CCCCCCCCCCCC(=O)[O-]
- 2-dodecanoyl-sn-glycero-3-phosphate (MNXM479374; slm:000043268), C15H29O7P, charge -2, SMILES CCCCCCCCCCCC(=O)O[C@H](CO)COP(=O)([O-])[O-]
- 1,2-didodecanoyl-sn-glycerol 3-phosphate (MNXM90509; biggM:pa120), C27H52O8P, charge -1, SMILES CCCCCCCCCCCC(=O)OCC(COP(=O)([O-])O)OC(=O)CCCCCCCCCCC
- H2O (WATER; mnx:WATER), H2O, charge 0, SMILES [H]O[H]

The same reaction in each source database:
- VMH PLIPA1A120: Water + 1,2-didodecanoyl-sn-glycerol 3-phosphate => laurate + 2-dodecanoyl-sn-glycerol 3-phosphate
